Reaction: diphosphate (MNXM11) + DNA (MNXM634) + AMP (MNXM728294) = ATP (MNXM3) + DNA 5'-phosphate (MNXM51416)
Not balanced or not checked.

The same reaction in each source database:
- ModelSEED: ATP + DNA 5'-phosphate = PPi + AMP + DNA

Names: (Deoxyribonucleotide)n:5'-phospho-(deoxyribonucleotide)m ligase (AMP-forming); R00381; DNA ligase (ATP)
EC numbers: 6.5.1.1 (DNA ligase (ATP))
Source identifiers: ModelSEED rxn15042
MetaNetX MNXR173100
